Type: complex
Organism: Homo sapiens

Targets:
[this complex] up-regulates Glycolysis (phenotype) (indirect). PMID 20640476
[this complex] up-regulates the activity of MAPK14 (indirect). PMID 20660302
[this complex] up-regulates the quantity of NAMPT (indirect). PMID 18477450
[this complex] up-regulates the activity of RAC1 (indirect). PMID 29572236
[this complex] down-regulates the quantity of CPS1 (indirect). PMID 28538732
[this complex] down-regulates the activity of MTOR (indirect). PMID 30274374
[this complex] down-regulates the activity of PRMT6 by binding. PMID 30420520
[this complex] up-regulates the activity of ACSS2 by phosphorylation at Ser659. PMID 28820290
[this complex] up-regulates the activity of ALDH2 by phosphorylation at Thr356. PMID 30375985
[this complex] stabilizes AMOTL1 by phosphorylation at Ser793. PMID 25373897
[this complex] up-regulates the activity of [this complex] by phosphorylation. PMID 17728241
[this complex] up-regulates the activity of ARMC10 by phosphorylation at Ser45. PMID 30631047
[this complex] up-regulates the activity of ATG9A by phosphorylation at Ser761. PMID 25266655
[this complex] up-regulates the activity of CCNY by phosphorylation at Ser326. PMID 32723157
[this complex] up-regulates the activity of CHKA by phosphorylation at Ser279. PMID 34929314
[this complex] up-regulates the activity of CSNK1E by phosphorylation at Ser389. PMID 17525164
[this complex] up-regulates the activity of CTH by phosphorylation at Thr355, Ser346. PMID 37922764
[this complex] up-regulates EEF2K by phosphorylation at Ser398. PMID 22669845
[this complex] up-regulates the activity of EPM2A by phosphorylation at Ser25. PMID 18029386, PMID 21728993
[this complex] up-regulates the activity of FH by phosphorylation at Ser75. PMID 28628081
[this complex] up-regulates the activity of FOXO (protein family) by phosphorylation at Thr179, Ser588, Ser413, Ser626, Ser399, Ser555. PMID 17711846, PMID 17900900
[this complex] up-regulates FOXO (protein family) by phosphorylation. PMID 17900900
[this complex] up-regulates FOXO1 by phosphorylation. PMID 18394876
[this complex] up-regulates the activity of FOXO3 by phosphorylation at Ser626, Ser588, Ser399, Ser413, Ser555, Thr179. PMID 17711846, PMID 17900900, PMID 22848740
[this complex] up-regulates FOXO4 by phosphorylation. PMID 17900900
[this complex] up-regulates the activity of GAPDH by phosphorylation at Ser122. PMID 26626483
[this complex] up-regulates Gbeta (protein family) by phosphorylation. PMID 20647423
[this complex] up-regulates the activity of HAT1 by phosphorylation at Ser190. PMID 28143904
[this complex] up-regulates INSR by phosphorylation. PMID 22207502
[this complex] up-regulates KLC2 by phosphorylation at Ser582. PMID 21725060
[this complex] up-regulates KPNA2 by phosphorylation at Ser105. PMID 15342649
[this complex] up-regulates the activity of MCU by phosphorylation at Ser57. PMID 30858581
[this complex] up-regulates the activity of MFF by phosphorylation at Ser172, Ser155. PMID 26816379
[this complex] up-regulates the activity of MTOR by phosphorylation at Ser1261. PMID 31186373
[this complex] up-regulates the activity of NEDD4L by phosphorylation at Ser795. PMID 21501591
[this complex] up-regulates NOS3 by phosphorylation at Ser1177. PMID 11729179, PMID 18303014
[this complex] up-regulates the activity of PAQR3 by phosphorylation at Thr32. PMID 26834238
[this complex] up-regulates the activity of PDHA1 by phosphorylation at Ser295, Ser314. PMID 33022274
[this complex] up-regulates the activity of PFKFB2 by phosphorylation at Ser466. PMID 11069105, PMID 20640476
[this complex] up-regulates PFKFB3 by phosphorylation at Ser461. PMID 12065600
[this complex] up-regulates the activity of PIKFYVE by phosphorylation at Ser307. PMID 23905686
[this complex] up-regulates PLD1 by phosphorylation at Ser505. PMID 20231899
[this complex] up-regulates the activity of PPARGC1A by phosphorylation at Thr178, Ser539. PMID 17609368, PMID 20640476
[this complex] up-regulates PPARGC1A by phosphorylation at Thr178, Ser539. PMID 17609368
[this complex] up-regulates RAF1 by phosphorylation at Ser621. PMID 9091312
[this complex] up-regulates the activity of RBBP7 by phosphorylation at Ser314. PMID 28143904
[this complex] up-regulates the activity of SCN5A by phosphorylation at Thr101. PMID 33410863
[this complex] up-regulates the activity of SLC12A1 by phosphorylation at Ser122. PMID 17341212
[this complex] up-regulates the activity of TET2 by phosphorylation. PMID 31900833
[this complex] stabilizes TET2 by phosphorylation at Ser99. PMID 30022161
[this complex] up-regulates TP53 by phosphorylation at Ser15. PMID 15866171
[this complex] up-regulates the activity of TSC (complex) by phosphorylation; acting in [this complex]. PMID 16959574
[this complex] up-regulates TSC1 by phosphorylation. PMID 19584320, PMID 14651849
[this complex] up-regulates TSC2 by phosphorylation at Ser1387. PMID 16959574
[this complex] up-regulates ULK1 by phosphorylation at Ser638, Ser317, Ser556. PMID 19584320, PMID 21205641, PMID 21460634
[this complex] up-regulates the activity of ULK1/Atg13/Fip200 (complex) by phosphorylation. PMID 23863160
[this complex] up-regulates the activity of WDR45 by phosphorylation. PMID 28561066
[this complex] stabilizes YBX2 by phosphorylation at Thr115. PMID 37860762
[this complex] down-regulates ACACA by phosphorylation at Ser80. PMID 12015362
[this complex] down-regulates the activity of ACACA by phosphorylation at Ser80. PMID 29899443
[this complex] down-regulates BAIAP2 by phosphorylation at Ser366. PMID 19933840, PMID 22137581
[this complex] down-regulates the activity of CFTR by phosphorylation at Ser737, Ser768. PMID 19095655
[this complex] down-regulates CRTC1 by phosphorylation. PMID 21331044
[this complex] down-regulates CRTC2 by phosphorylation at Ser170, Ser171. PMID 21892142, PMID 20577053
[this complex] down-regulates CRY1 by phosphorylation at Ser71; target modified by phosphorylation:Ser71. PMID 21892142
[this complex] destabilizes CRY1 by phosphorylation at Ser280, Ser71. PMID 19833968
[this complex] down-regulates CTBP1 by phosphorylation at Ser158. PMID 23291169
[this complex] down-regulates the activity of DNMT1 by phosphorylation at Ser714. PMID 28143904
[this complex] down-regulates GBF1 by phosphorylation at Thr1337. PMID 18063581
[this complex] destabilizes GLI1 by phosphorylation at Ser408, Thr1074, Ser102. PMID 26843621, PMID 26190112
[this complex] down-regulates the activity of GYS1 by phosphorylation at Ser8. PMID 22233421
[this complex] down-regulates the activity of GYS2 by phosphorylation at Ser8. PMID 22233421
[this complex] down-regulates HDAC4 by phosphorylation. PMID 21565617
[this complex] down-regulates HDAC5 by phosphorylation at Ser498, Ser259. PMID 21892142
[this complex] down-regulates HDAC7 by phosphorylation at Ser358, Ser155. PMID 21892142
[this complex] down-regulates the activity of HIPK2 by phosphorylation at Ser121, Thr119, Thr1116. PMID 23871434
[this complex] down-regulates the activity of HNF4A by phosphorylation at Ser303. PMID 12740371
[this complex] down-regulates HNF4A by phosphorylation at Ser303. PMID 12740371
[this complex] down-regulates the activity of KCNA5 by phosphorylation at Ser592, Ser559. PMID 30279167
[this complex] down-regulates LIPE by phosphorylation at Ser855. PMID 9636039
[this complex] down-regulates the activity of MAPT by phosphorylation at Ser214, Ser420, Ser396. PMID 21204788
[this complex] down-regulates the activity of MAPT by phosphorylation at Ser262, Thr231. PMID 21204788
[this complex] down-regulates the activity of MAPT by phosphorylation at Ser352. PMID 21204788
[this complex] down-regulates MLXIPL by phosphorylation at Ser556. PMID 11724780, PMID 21892142
[this complex] down-regulates the activity of NOS3 by phosphorylation at Thr495. PMID 24379783
[this complex] down-regulates NR2C2 by phosphorylation at Ser351. PMID 21478464
[this complex] down-regulates PPP1R12C by phosphorylation at Ser452. PMID 22137581
[this complex] destabilizes PPP1R3C by phosphorylation at Ser33. PMID 19171932
[this complex] down-regulates the activity of PRKAA1 by phosphorylation at Ser486. PMID 17023420
[this complex] down-regulates the activity of PRPS1 by phosphorylation at Ser180. PMID 29074724
[this complex] down-regulates the activity of PRPS2 by phosphorylation at Ser180. PMID 29074724
[this complex] down-regulates RAF1 by phosphorylation at Ser259. PMID 11971957
[this complex] down-regulates RPTOR by phosphorylation at Ser792, Ser722; acting in [this complex]; target in mTORC1. PMID 18439900
[this complex] down-regulates RRN3 by phosphorylation at Ser635. PMID 19815529
[this complex] destabilizes SIRT7 by phosphorylation at Thr153. PMID 27511885
[this complex] down-regulates the activity of SLC12A2 by phosphorylation at Ser77. PMID 24702155
[this complex] down-regulates the activity of SLC9A3 by phosphorylation at Ser555, Ser563. PMID 38047302
[this complex] down-regulates SREBF1 by phosphorylation at Ser396. PMID 21459323, PMID 21892142
[this complex] down-regulates TBC1D1 by phosphorylation at Ser237. PMID 17995453
[this complex] destabilizes TXNIP by phosphorylation at Ser308. PMID 23453806
[this complex] down-regulates VASP by phosphorylation at Ser322, Thr278. PMID 21945940, PMID 17082196
[this complex] down-regulates the activity of YAP1 by phosphorylation at Ser94. PMID 25751140
[this complex] down-regulates ZNF692 by phosphorylation at Ser470. PMID 17097062
[this complex] down-regulates the activity of mTORC1 (complex) by phosphorylation. PMID 21460634, PMID 18439900, PMID 20083114, PMID 23863160
[this complex] acts, with unknown effect, on [this complex] by phosphorylation. PMID 11171104
[this complex] acts, with unknown effect, on CDC27 by phosphorylation at Ser379. PMID 22137581
[this complex] acts, with unknown effect, on PAK2 by phosphorylation at Ser20. PMID 22137581
[this complex] acts, with unknown effect, on RB1 by phosphorylation at Ser811. PMID 19217427

Regulator: AMPK
Identifier: SIGNOR-C15
Members: PRKAB2, PRKAG1, PRKAA2, PRKAA1, PRKAG3, PRKAG2, PRKAB1